Occurrence, Bone Loss
Key event 2091, AOP-Wiki

Level of organisation: Organ
Component: process decreased trabecular bone volume (MP:0010879), action occurrence
Component: process decreased bone mineral density (MP:0000063), action occurrence
Upstream events: Deposition of Energy; Increase, Bone Remodeling
Taxa (evidence): human (moderate), rat (moderate), mouse (moderate)
Life stages: All life stages (low)
Sex: Unspecific (moderate)

Part of:
- Deposition of energy leading to occurrence of bone loss (AOP 482, as adverse outcome)

How it works:
Bone loss describes the reduction in bone mass or density, which can be caused by various processes and is a characteristic of osteopenia, and osteoporosis, and can lead to bone fracture. An imbalance between bone resorption and formation towards higher bone abrasion contributes to bone loss (Bikle and Halloran, 1999). A decline of bone mineralization and bone density over time or a significant deviation from established reference ranges are direct indicators of bone loss (Cummings, Bates, and Black, 2002). In addition, bone loss can lead to increased risk of bone fractures as bone loss interferes with overall bone integrity and its capacity to withstand mechanical load (Cummings, Bates, and Black, 2002).

How it is measured or detected:
Listed below are common methods for detecting the KE; however, there may be other comparable methods that are not listed
Measurement method | Reference | Description | OECD Approved Assay
X-ray and imaging options: Single energy x-ray absorptiometry (S[E]XA) Dual-energy x-ray absorptiometry (D[E]XA) Single-photon absorptiometry (SPA) Dual-photon absorptiometry (DPA) Quantitative computed tomography (QCT) Radiographic absorptiometry Ultrasound (quantitative bone ultrasonography) Magnetic resonance imaging (MRI) | Carter, Bouxsein, and Marcus, 1992 Cummings, Bates, and Black, 2002 Russo, 2009 Rho, Ashman, and Turner, 1993 | Bone mineral density (BMD) is a direct measurement of bone matrix composition. Less mineral dense bones indicate bone loss. | No
Measurement of bone minerals via staining methods: Xylenol orange (bone formation marker) Calcein green (bone formation marker) Tetracycline (bone formation marker) Von Kossa (calcium salt stain, non-specific) Alizarin red (calcium cation stain) All listed chemicals stain calcium. | Kulak and Dempster, 2010 Wang et al., 2006 | Less bone deposition and/or reduced mineral dense bones indicate bone loss. Comment: xylenol orange, calcein green, and tetracycline are calcium binding fluorescent dyes that are used to label new bone deposition. Von Kossa method is based on the binding of silver ions to anions (phosphates, sulphates, or carbonates) of calcium salts and the reduction of silver salts to form dark brown or black metallic silver staining. Unlike the non-specificity of von Kossa for calcium, alizarin red reacts with calcium cation to form a chelate. | No
Static bone histomorphometry of an intact iliac crest bone biopsy (2D and 3D Structural measurements): Marrow diameter Marrow area Marrow volume Trabecular number, spacing, width, diameter, thickness Cortical thickness, area, and porosity (bone-specific surface) Cancellous bone volume Mineralized volume, thickness Osteoid surface, volume, thickness Interstitial thickness Bone volume fraction (BV/TV) Wall width, thickness Percent eroded surface Serial block imaging (aka serial block-face scanning electron microscopy) | Dempster et al., 2013 | Static bone histomorphometry with structural measurements is the quantitative measure of bone structure at a fixed time point. Bone histomorphometry is most useful when interpreted in the context with other data such as structural analysis (CT, DEXA), serum markers of bone turnover etc. | No
Measurements of bone mechanical resistance: Energy-absorbing bone capacity. Bones that cannot absorb as much energy after trauma are more likely to fracture. Stress-strain curve. Measures the strain exhibited on a bone according to increasing applied stress until fracture. Three-point bending test. Is a structural mechanical test where the entire bone is hold in a fixture attached to a material testing machine and the mid-diaphysis is loaded until broken. 3PB measures applied load and corresponding bone displacement indicating bone mechanical properties. Combination of 3PB and microCT data of the mid-diaphysis allows to calculate bone material properties. | Fonseca et al., 2013; Sharir, Barak, and Shahar, 2008; Walker et al., 2015; Turner, 2002 | Measurements of bone mechanical resistance indicates changes in bone integrity possibly due to bone loss, as weaker bones are unable to withstand to as much mechanical force as healthy bones. Often measures Young’s modulus (E) which indicates the property of an object to stretch and deform and is defined as the ratio of applied stress to measured strain on an object. | No
Measurements of bone connectivity: Euler’s characteristic Betti numbers Connectivity density (Conn. D) | Odgaard and Gundersen, 1993 | These mathematical models allow for the 3D reconstruction of connectivity in cancellous bone. Bone loss, as seen as a decrease in strength and bone stiffness, can result from a decrease in connective bone tissue. | No

Taxonomic applicability:
Taxonomic applicability: Bone loss is applicable to all vertebrates such as humans, mice and rats.  
Life stage applicability: There is insufficient data on life stage applicability of this KE. 
Sex applicability: According to a study of astronauts who spent 170 days living in the international space station, women demonstrated greater preservation of their musculoskeletal tissues during the mission compared to males, (33 men, 9 women) (Lang et al., 2017). However, other studies have indicated that the rates of regional and whole-body bone loss were similar in male and female astronauts (Lang et al., 2017).
Evidence for perturbation by a stressor: Multiple studies showed that many types of stressors including ionizing radiation and altered gravity (Bikle and Halloran, 1999; Donaubauer et al., 2020) can interfere with bone remodeling.

References:
Bikle, D. D., & B. P. Halloran (1999), “The response of bone to unloading”, Journal of Bone and Mineral Metabolism, Vol. 17, Nature, https://doi.org/10.1007/s007740050090
Carter, D. R., M. L. Bouxsein, and R. Marcus. (1992), “New Approaches for Interpreting Projected Bone Densitometry Data”, Journal of Bone and Mineral Research, Vol. 7/2, Wiley, https://doi.org/10.1002/jbmr.5650070204. 
Cummings, S. R., D. Bates, and D. M. Black (2002), “Clinical Use of Bone Densitometry: Scientific Review”, Journal of the American Medical Association, Vol. 288/15, https://doi.org/10.1001/jama.288.15.1889. 
Dempster, D. W., et al. (2013), “Standardized Nomenclature, Symbols, and Units for Bone Histomorphometry: A 2012 Update of the Report of the ASBMR Histomorphometry Nomenclature Committee”, American Society for Bone and Mineral Research, Vol. 28/1, Wiley, https://doi.org/10.1002/jbmr.1805. 
Fonseca, H., et al. (2013), “Bone Quality: The Determinants of Bone Strength and Fragility”, Sports Medicine, Vol. 44/1, Nature, https://doi.org/10.1007/s40279-013-0100-7
Kulak, C. A. M and D. W. Dempster (2010), “Bone histomorphometry: a concise review for endocrinologists and clinicians”, Arquivos Brasileiros de Endocrinologia & Metabologia, Vol. 54/2, Sociedade Brasileira de Endocrinologia e Metabologia, Sao Paulo, https://doi.org/10.1590/S0004-27302010000200002
Lang, T. et al. (2017), "Towards human exploration of space: The THESEUS review series on muscle and bone research priorities", npj Microgravity, Vol. 3/1, Nature, https://doi.org/10.1038/s41526-017-0013-0.
Odgaard, A. and H. J. G. Gundersen (1993), “Quantification of connectivity in cancellous bone, with special emphasis on 3-D reconstructions”, Bone, Vol. 14, Elsevier, Amsterdam, https://doi.org/10.1016/8756-3282(93)90245-6
Rho, J. Y., R. B. Ashman, and C. H. Turner (1993), “Young’s modulus of trabecular and cortical bone material: Ultrasonic and microtensile measurements”, Journal of Biomechanics, Vol. 26/2, Elsevier, Amsterdam, https://doi.org/10.1016/0021-9290(93)90042-D
Russo, C. R. (2009), “The effects of exercise on bone. Basic concepts and implications for the prevention of fractures”, Clinical Cases Mineral and Bone Metabolism, Vol. 6/3, pp. 223-228.
Sharir, A., M. M. Barak, and R. Shahar (2008), “Whole bone mechanics and mechanical testing”, The Veterinary Journal, Vol. 177/1, Elsevier, Amsterdam, https://doi.org/10.1016/j.tvjl.2007.09.012
Turner, C. H. (2002), “Biomechanics of Bone: Determinants of Skeletal Fragility and Bone Quality”, Osteoporosis International, Vol. 13, Nature, https://doi.org/10.1007/s001980200000
Walker, A. H. et al. (2015), “Changes in Mechanical Properties of Rat Bones under Simulated Effects of Microgravity and Radiation” Physics Procedia, Vol. 66, Elsevier, Amsterdam, https://doi.org/10.1016/j.phpro.2015.05.081
Wang, Y. H., et al. (2006), “Examination of Mineralized Nodule Formation in Living Osteoblastic Cultures Using Fluorescent Dyes”, Biotechnology Progress, Vol. 22/6, Wiley, https://doi.org/10.1021/bp060274b